Pathway figure: Long Non-coding RNAs on Bladder Cancer
Paper: Role of Long Non-coding RNAs on Bladder Cancer. Hui-Jin Li, et al. Front Cell Dev Biol. 2021;9:672679. PMC8371405, F2
Text mining of the figure suggests these Homo sapiens genes: H19, DNMT3B, TUG1, ZEB2, MALAT1, FOXQ1, KRAS, ZEB1, FSCN1, UCA1, HOTAIR
Text mining of the figure suggests these Mus musculus genes: H19, Dnmt3b, Tug1, Zeb2, Malat1, Foxq1, Kras, Zeb1, Fscn1, Hotair

Caption: LncRNAs exert their biological effects by sponging miRNAs in BC. (A) H19 regulated EMT and metastasis of BC through the H19/miR-29b-3p/DNMT3B axis. (B) MALAT1 promoted development of BC through the MALAT1/miR-124/foxq1 signaling pathway. (C) UCA1 enhanced BC migration and invasion through the UCA1-miR-145/FSCN1/Zeb1/Zeb2 network. (D) TUG1 enhanced proliferation of BC through the TUG1/miR-142/ZEB2 axis. (E) LncRNA-ATB positively regulated BC through the lncRNA-ATB-miR-126/KRAS. (F) The HOTAIR/miR-205/cyclin J signaling pathway in BC.
